Curated chemical-gene interactions, Comparative Toxicogenomics Database (part 2 of 2)
Organism: Rattus norvegicus

- [the compound results in increased alternative mRNA splicing, via spliceosome] which results in increased expression of DRAM2 mRNA alternative form, in Lung (PMID 32721576)
- [the compound results in increased alternative mRNA splicing, via spliceosome] which results in increased expression of ECT2L mRNA alternative form, in Lung (PMID 32721576)
- [the compound results in increased alternative mRNA splicing, via spliceosome] which results in increased expression of ENAH mRNA alternative form, in Lung (PMID 32721576)
- [the compound results in increased alternative mRNA splicing, via spliceosome] which results in increased expression of EPB41L2 mRNA alternative form, in Lung (PMID 32721576)
- [the compound results in increased alternative mRNA splicing, via spliceosome] which results in increased expression of FANCL mRNA alternative form, in Lung (PMID 32721576)
- [the compound results in increased alternative mRNA splicing, via spliceosome] which results in increased expression of GPATCH11 mRNA alternative form, in Lung (PMID 32721576)
- [the compound results in increased alternative mRNA splicing, via spliceosome] which results in increased expression of GRK4 mRNA alternative form, in Lung (PMID 32721576)
- [the compound results in increased alternative mRNA splicing, via spliceosome] which results in increased expression of IFI44 mRNA alternative form, in Lung (PMID 32721576)
- [the compound results in increased alternative mRNA splicing, via spliceosome] which results in increased expression of IGH-6 mRNA alternative form, in Lung (PMID 32721576)
- [the compound results in increased alternative mRNA splicing, via spliceosome] which results in increased expression of KALRN mRNA alternative form, in Lung (PMID 32721576)
- [the compound results in increased alternative mRNA splicing, via spliceosome] which results in increased expression of LILRB4 mRNA alternative form, in Lung (PMID 32721576)
- [the compound results in increased alternative mRNA splicing, via spliceosome] which results in increased expression of LRRC39 mRNA alternative form, in Lung (PMID 32721576)
- [the compound results in increased alternative mRNA splicing, via spliceosome] which results in increased expression of MFF mRNA alternative form, in Lung (PMID 32721576)
- [the compound results in increased alternative mRNA splicing, via spliceosome] which results in increased expression of MOCS2 mRNA alternative form, in Lung (PMID 32721576)
- [the compound results in increased alternative mRNA splicing, via spliceosome] which results in increased expression of MYO9B mRNA alternative form, in Lung (PMID 32721576)
- [the compound results in increased alternative mRNA splicing, via spliceosome] which results in increased expression of MYRF mRNA alternative form, in Lung (PMID 32721576)
- [the compound results in increased alternative mRNA splicing, via spliceosome] which results in increased expression of NEB mRNA alternative form, in Lung (PMID 32721576)
- [the compound results in increased alternative mRNA splicing, via spliceosome] which results in increased expression of NFAT5 mRNA alternative form, in Lung (PMID 32721576)
- [the compound results in increased alternative mRNA splicing, via spliceosome] which results in increased expression of NFIB mRNA alternative form, in Lung (PMID 32721576)
- [the compound results in increased alternative mRNA splicing, via spliceosome] which results in increased expression of PBX4 mRNA alternative form, in Lung (PMID 32721576)
- [the compound results in increased alternative mRNA splicing, via spliceosome] which results in increased expression of PHTF1 mRNA alternative form, in Lung (PMID 32721576)
- [the compound results in increased alternative mRNA splicing, via spliceosome] which results in increased expression of PITPNM3 mRNA alternative form, in Lung (PMID 32721576)
- [the compound results in increased alternative mRNA splicing, via spliceosome] which results in increased expression of PTPRC mRNA alternative form, in Lung (PMID 32721576)
- [the compound results in increased alternative mRNA splicing, via spliceosome] which results in increased expression of RAPGEF2 mRNA alternative form, in Lung (PMID 32721576)
- [the compound results in increased alternative mRNA splicing, via spliceosome] which results in increased expression of RAPGEF6 mRNA alternative form, in Lung (PMID 32721576)
- [the compound results in increased alternative mRNA splicing, via spliceosome] which results in increased expression of RT1-CE4 mRNA alternative form, in Lung (PMID 32721576)
- [the compound results in increased alternative mRNA splicing, via spliceosome] which results in increased expression of RT1-CE5 mRNA alternative form, in Lung (PMID 32721576)
- [the compound results in increased alternative mRNA splicing, via spliceosome] which results in increased expression of RT1-T24-3 mRNA alternative form, in Lung (PMID 32721576)
- [the compound results in increased alternative mRNA splicing, via spliceosome] which results in increased expression of SEC31B mRNA alternative form, in Lung (PMID 32721576)
- [the compound results in increased alternative mRNA splicing, via spliceosome] which results in increased expression of SERPIND1 mRNA alternative form, in Lung (PMID 32721576)
- [the compound results in increased alternative mRNA splicing, via spliceosome] which results in increased expression of SFTPD mRNA alternative form, in Lung (PMID 32721576)
- [the compound results in increased alternative mRNA splicing, via spliceosome] which results in increased expression of SLC22A18 mRNA alternative form, in Lung (PMID 32721576)
- [the compound results in increased alternative mRNA splicing, via spliceosome] which results in increased expression of SLC26A2 mRNA alternative form, in Lung (PMID 32721576)
- [the compound results in increased alternative mRNA splicing, via spliceosome] which results in increased expression of SLC9A5 mRNA alternative form, in Lung (PMID 32721576)
- [the compound results in increased alternative mRNA splicing, via spliceosome] which results in increased expression of SPAG5 mRNA alternative form, in Lung (PMID 32721576)
- [the compound results in increased alternative mRNA splicing, via spliceosome] which results in increased expression of SYT7 mRNA alternative form, in Lung (PMID 32721576)
- [the compound results in increased alternative mRNA splicing, via spliceosome] which results in increased expression of THUMPD2 mRNA alternative form, in Lung (PMID 32721576)
- [the compound results in increased alternative mRNA splicing, via spliceosome] which results in increased expression of TICAM2 mRNA alternative form, in Lung (PMID 32721576)
- [the compound results in increased alternative mRNA splicing, via spliceosome] which results in increased expression of TLE4 mRNA alternative form, in Lung (PMID 32721576)
- [the compound results in increased alternative mRNA splicing, via spliceosome] which results in increased expression of TPM1 mRNA alternative form, in Lung (PMID 32721576)
- [the compound results in increased alternative mRNA splicing, via spliceosome] which results in increased expression of TPM4 mRNA alternative form, in Lung (PMID 32721576)
- the compound analog results in increased apoptotic process, in Kidney Medulla (PMID 23650964)
- the compound analog results in increased apoptotic process, in Kidney Cortex (PMID 23650964)
- the compound results in decreased ATP biosynthetic process, in Lung, Macrophages, Mitochondria (PMID 31034866)
- the compound results in decreased ATP hydrolysis activity, in Lung, Macrophages, Mitochondria (PMID 31034866)
- Poly G inhibits the reaction [[the compound affects ATP metabolic process] which results in decreased abundance of Adenosine Triphosphate], in Lung (PMID 38523403)
- the compound affects ATP metabolic process, in Lung (PMID 38523403)
- [the compound affects ATP metabolic process] which results in decreased abundance of Adenosine Triphosphate, in Lung (PMID 38523403)
- the compound analog results in increased autophagosome assembly, in PC12 Cells (PMID 27613482)
- the compound results in increased autophagy, in Pulmonary Alveoli, Macrophages, Cell Line (PMID 33720480)
- the compound results in increased cell redox homeostasis, in Lung (PMID 23973437)
- AGT protein modified form inhibits the reaction [[[the compound results in increased collagen biosynthetic process] which results in increased collagen fibril organization] which results in increased expression of ACTA2 protein], in Lung (PMID 31181250)
- Captopril inhibits the reaction [[[the compound results in increased collagen biosynthetic process] which results in increased collagen fibril organization] which results in increased expression of ACTA2 protein], in Lung (PMID 31181250)
- [goralatide co-treated with Captopril] inhibits the reaction [[[the compound results in increased collagen biosynthetic process] which results in increased collagen fibril organization] which results in increased expression of ACTA2 protein], in Lung (PMID 31181250)
- goralatide inhibits the reaction [[[the compound results in increased collagen biosynthetic process] which results in increased collagen fibril organization] which results in increased expression of ACTA2 protein], in Lung (PMID 31181250)
- Poly G inhibits the reaction [the compound results in increased collagen biosynthetic process], in Lung (PMID 30391304)
- the compound results in increased collagen biosynthetic process, in Lung (PMID 30391304, 31181250)
- [the compound results in increased collagen biosynthetic process] which results in increased collagen fibril organization, in Lung (PMID 31181250)
- [[the compound results in increased collagen biosynthetic process] which results in increased collagen fibril organization] which results in increased expression of ACTA2 protein, in Lung (PMID 31181250)
- AGT protein modified form inhibits the reaction [the compound results in increased collagen fibril organization], in Lung (PMID 31181250)
- BMP7 protein inhibits the reaction [the compound results in increased collagen fibril organization], in Lung (PMID 25733726)
- Captopril inhibits the reaction [the compound results in increased collagen fibril organization], in Lung (PMID 31181250)
- [goralatide co-treated with Captopril] inhibits the reaction [the compound results in increased collagen fibril organization], in Lung (PMID 31181250)
- goralatide inhibits the reaction [the compound results in increased collagen fibril organization], in Lung (PMID 31181250)
- Poly G inhibits the reaction [the compound results in increased collagen fibril organization], in Lung, Bronchi (PMID 30391304)
- Poly G inhibits the reaction [the compound results in increased collagen fibril organization], in Lung, Mesoderm (PMID 31028789)
- the compound results in increased collagen fibril organization, in Lung, Bronchi (PMID 30391304)
- the compound results in increased collagen fibril organization, in Lung (PMID 25733726, 30978436, 31034866)
- the compound results in increased collagen fibril organization, in Lung, Mesoderm (PMID 31028789)
- the compound results in increased ether lipid metabolic process, in Lung (PMID 38061438)
- the compound results in increased fibroblast activation, in Lung, Fibroblasts (PMID 26865670)
- ZC3H12A affects the reaction [the compound results in increased fibroblast activation], in Lung, Fibroblasts (PMID 26865670)
- Asian ginseng inhibits the reaction [the compound results in decreased glutathione derivative biosynthetic process], in Liver (PMID 33749107)
- the compound results in decreased glutathione derivative biosynthetic process, in Liver (PMID 33749107)
- Asian ginseng inhibits the reaction [the compound results in increased glutathione metabolic process], in Liver (PMID 33749107)
- Asian ginseng inhibits the reaction [[the compound results in increased glutathione metabolic process] which results in decreased abundance of Glutathione], in Liver (PMID 33749107)
- the compound results in increased glutathione metabolic process, in Liver (PMID 33749107)
- [the compound results in increased glutathione metabolic process] which results in decreased abundance of Glutathione, in Liver (PMID 33749107)
- the compound results in increased GPI anchor biosynthetic process, in Lung (PMID 38061438)
- the compound results in increased granuloma formation, in Lung (PMID 8454952)
- the compound results in decreased heparan sulfate proteoglycan metabolic process, in Lung, Epithelium (PMID 29673857)
- [the compound results in decreased heparan sulfate proteoglycan metabolic process] which results in increased sulfation of Heparan Sulfate Proteoglycans, in Lung, Epithelium (PMID 29673857)
- the compound results in increased inflammatory response, in Lung, Macrophages (PMID 31034866)
- the compound results in increased inflammatory response, in Lung (PMID 30978436, 33720480, 8454952)
- [the compound results in increased inflammatory response] which results in increased macrophage migration, in Lung (PMID 31034866)
- the compound promotes the reaction [Lipopolysaccharides results in increased interleukin-1 production], in Lung, Cells (PMID 8454952)
- Poly G inhibits the reaction [the compound results in increased leukocyte migration involved in inflammatory response], in Lung (PMID 30391304, 31028789)
- the compound results in increased leukocyte migration involved in inflammatory response, in Lung (PMID 25733726, 30391304, 31028789)
- the compound results in increased lipid catabolic process, in Lung, Macrophages (PMID 31034866)
- the compound results in increased lipid catabolic process, in Lung, Macrophages, Mitochondria (PMID 31034866)
- the compound affects lipid metabolic process, in Lung (PMID 38061438)
- Asian ginseng inhibits the reaction [the compound results in increased lipid oxidation], in Liver (PMID 33749107)
- Asian ginseng inhibits the reaction [[the compound results in increased lipid oxidation] which results in increased abundance of Malondialdehyde], in Liver (PMID 33749107)
- the compound results in increased lipid oxidation, in Liver (PMID 33749107)
- [the compound results in increased lipid oxidation] which results in increased abundance of Malondialdehyde, in Liver (PMID 33749107)
- the compound results in increased macrophage proliferation, in Lung (PMID 31034866)
- Poly G inhibits the reaction [[the compound results in decreased mitochondrion organization] which results in increased vacuole organization], in Pulmonary Alveoli, Macrophages, Mitochondria (PMID 38523403)
- the compound results in decreased mitochondrion organization, in Lung, Macrophages (PMID 31034866)
- the compound results in decreased mitochondrion organization, in Pulmonary Alveoli, Macrophages, Mitochondria (PMID 38523403)
- [the compound results in decreased mitochondrion organization] which results in increased vacuole organization, in Pulmonary Alveoli, Macrophages, Mitochondria (PMID 38523403)
- Asian ginseng inhibits the reaction [the compound results in increased negative regulation of glutathione peroxidase activity], in Liver (PMID 33749107)
- the compound results in increased negative regulation of glutathione peroxidase activity, in Liver (PMID 33749107)
- Asian ginseng inhibits the reaction [the compound results in increased negative regulation of mitotic cell cycle], in Liver (PMID 33749107)
- the compound results in increased negative regulation of mitotic cell cycle, in Liver (PMID 33749107)
- Asian ginseng inhibits the reaction [the compound results in increased negative regulation of superoxide dismutase activity], in Liver (PMID 33749107)
- the compound results in increased negative regulation of superoxide dismutase activity, in Liver (PMID 33749107)
- the compound results in increased positive regulation of apoptotic process, in Liver (PMID 33749107)
- MIR204 inhibits the reaction [the compound results in increased positive regulation of cell migration], in Lung, Alveolar Epithelial Cells, Cell Line (PMID 38491797)
- MIR204 promotes the reaction [TGFBR1 protein promotes the reaction [the compound results in increased positive regulation of cell migration]], in Lung, Alveolar Epithelial Cells, Cell Line (PMID 38491797)
- the compound results in increased positive regulation of cell migration, in Lung, Alveolar Epithelial Cells, Cell Line (PMID 38491797)
- TGFBR1 protein promotes the reaction [the compound results in increased positive regulation of cell migration], in Lung, Alveolar Epithelial Cells, Cell Line (PMID 38491797)
- the compound results in increased positive regulation of cell population proliferation, in Pulmonary Artery, Myocytes, Smooth Muscle, Cells, Cultured (PMID 27939335)
- Asian ginseng inhibits the reaction [the compound results in increased positive regulation of cellular extravasation], in Liver, Leukocytes, Mononuclear (PMID 33749107)
- the compound results in increased positive regulation of cellular extravasation, in Lung, Leukocytes (PMID 27714660)
- the compound results in increased positive regulation of cellular extravasation, in Liver, Leukocytes, Mononuclear (PMID 33749107)
- the compound results in increased positive regulation of cholesterol biosynthetic process, in Blood (PMID 38061438)
- the compound results in increased positive regulation of collagen biosynthetic process, in Lung (PMID 32097614, 32721576)
- [the compound results in increased positive regulation of collagen biosynthetic process] which results in increased abundance of Hydroxyproline, in Lung (PMID 32721576)
- tanshinone inhibits the reaction [the compound results in increased positive regulation of collagen biosynthetic process], in Lung (PMID 32097614)
- [the compound results in increased response to cold] which results in increased positive regulation of cytokine production involved in inflammatory response, in Adipose Tissue, White (PMID 27714660)
- [the compound results in increased response to cold] which results in increased positive regulation of cytokine production involved in inflammatory response, in Adipose Tissue, Brown (PMID 27714660)
- capsazepine inhibits the reaction [the compound results in increased positive regulation of cytosolic calcium ion concentration], in Pulmonary Artery, Myocytes, Smooth Muscle, Cells, Cultured (PMID 27939335)
- Dantrolene inhibits the reaction [the compound results in increased positive regulation of cytosolic calcium ion concentration], in Pulmonary Artery, Myocytes, Smooth Muscle, Cells, Cultured (PMID 27939335)
- Diltiazem inhibits the reaction [the compound results in increased positive regulation of cytosolic calcium ion concentration], in Pulmonary Artery, Myocytes, Smooth Muscle, Cells, Cultured (PMID 27939335)
- Egtazic Acid inhibits the reaction [the compound results in increased positive regulation of cytosolic calcium ion concentration], in Pulmonary Artery, Myocytes, Smooth Muscle, Cells, Cultured (PMID 27939335)
- HC-067047 inhibits the reaction [the compound results in increased positive regulation of cytosolic calcium ion concentration], in Pulmonary Artery, Myocytes, Smooth Muscle, Cells, Cultured (PMID 27939335)
- Nicardipine inhibits the reaction [the compound results in increased positive regulation of cytosolic calcium ion concentration], in Pulmonary Artery, Myocytes, Smooth Muscle, Cells, Cultured (PMID 27939335)
- Oxygen deficiency promotes the reaction [the compound results in increased positive regulation of cytosolic calcium ion concentration], in Pulmonary Artery, Myocytes, Smooth Muscle, Cells, Cultured (PMID 27939335)
- Ryanodine inhibits the reaction [the compound results in increased positive regulation of cytosolic calcium ion concentration], in Pulmonary Artery, Myocytes, Smooth Muscle, Cells, Cultured (PMID 27939335)
- the compound results in increased positive regulation of cytosolic calcium ion concentration, in Pulmonary Artery, Myocytes, Smooth Muscle, Cells, Cultured (PMID 27939335)
- Thapsigargin inhibits the reaction [the compound results in increased positive regulation of cytosolic calcium ion concentration], in Pulmonary Artery, Myocytes, Smooth Muscle, Cells, Cultured (PMID 27939335)
- Asian ginseng inhibits the reaction [the compound results in increased positive regulation of DNA catabolic process], in Liver (PMID 33749107)
- the compound results in increased positive regulation of DNA catabolic process, in Liver (PMID 33749107)
- MIR204 inhibits the reaction [the compound results in increased positive regulation of epithelial to mesenchymal transition], in Lung, Alveolar Epithelial Cells, Cell Line (PMID 38491797)
- the compound results in increased positive regulation of epithelial to mesenchymal transition, in Lung (PMID 32097614)
- the compound results in increased positive regulation of epithelial to mesenchymal transition, in Lung, Alveolar Epithelial Cells, Cell Line (PMID 38491797)
- tanshinone inhibits the reaction [the compound results in increased positive regulation of epithelial to mesenchymal transition], in Lung (PMID 32097614)
- TGFBR1 protein affects the reaction [MIR204 inhibits the reaction [the compound results in increased positive regulation of epithelial to mesenchymal transition]], in Lung, Alveolar Epithelial Cells, Cell Line (PMID 38491797)
- TGFBR1 protein promotes the reaction [the compound results in increased positive regulation of epithelial to mesenchymal transition], in Lung, Alveolar Epithelial Cells, Cell Line (PMID 38491797)
- the compound results in increased positive regulation of fibroblast migration, in Lung, Fibroblasts (PMID 26865670)
- ZC3H12A affects the reaction [the compound results in increased positive regulation of fibroblast migration], in Lung, Fibroblasts (PMID 26865670)
- [the compound results in increased response to cold] which results in increased positive regulation of inflammatory response, in Lung, Leukocytes (PMID 27714660)
- the compound results in increased positive regulation of macrophage activation, in Pulmonary Alveoli, Macrophages (PMID 26865670)
- the compound results in increased positive regulation of macrophage apoptotic process, in Pulmonary Alveoli, Macrophages (PMID 26865670)
- ZC3H12A affects the reaction [the compound results in increased positive regulation of macrophage apoptotic process], in Pulmonary Alveoli, Macrophages (PMID 26865670)
- the compound affects positive regulation of reactive oxygen species metabolic process, in Lung (PMID 23973437)
- Poly G inhibits the reaction [[the compound results in increased reactive oxygen species metabolic process] which results in increased abundance of Reactive Oxygen Species], in Lung (PMID 38523403)
- the compound results in increased reactive oxygen species metabolic process, in Lung (PMID 38523403)
- [the compound results in increased reactive oxygen species metabolic process] which results in increased abundance of Reactive Oxygen Species, in Lung (PMID 38523403)
- the compound results in increased response to cold, in Lung, Leukocytes (PMID 27714660)
- [the compound results in increased response to cold] which results in increased expression of CXCL8 mRNA, in Adipose Tissue, White (PMID 27714660)
- the compound results in increased response to oxidative stress, in Lung (PMID 23973437)
- the compound results in increased sphingolipid metabolic process, in Lung (PMID 38061438)
- the compound results in decreased superoxide dismutase activity, in Lung, Macrophages (PMID 31034866)
- the compound results in decreased superoxide dismutase activity, in Lung, Macrophages, Mitochondria (PMID 31034866)

Compound: Silicon Dioxide (MeSH D012822)
